Target: NME4
Organism: Homo sapiens
Identifier: O00746
Protein name: Nucleoside diphosphate kinase D, mitochondrial

Regulation collected from pathway and interaction resources:
MYC (Myc proto-oncogene protein) activates NME4 [SPIKE; PMID 17093053]
ESR1 (Estrogen receptor) regulates transcription of NME4 [HTRIdb; PMID 18414489]
Binding partners, no direction known: NME1 [HINT, HPRD, HuRI, IntAct, SPIKE; PMID 27499296, 33961781, 16189514, 25416956, 31515488, 32296183]; NME2 [HINT, IntAct, Lit-BM-17; PMID 27499296, 33961781, 21988832]; NME4 [HINT, HPRD, Lit-BM-17; PMID 10799505, 27499296]; TRIP13 [HPRD, HuRI, IntAct, SPIKE; PMID 16189514, 32296183]

Intercellular roles and location: intracellular